Curated chemical-gene interactions, Comparative Toxicogenomics Database
Organism: Mesocricetus auratus

Interactions in context:
- [GIP protein co-treated with Glucose co-treated with the compound] results in increased abundance of Cyclic AMP (PMID 9202216)
- triphenyltin chloride inhibits the reaction [[GIP protein co-treated with Glucose co-treated with the compound] results in increased abundance of Cyclic AMP] (PMID 9202216)

Compound: 1-Methyl-3-isobutylxanthine (MeSH D015056)
